Type: protein
Organism: Homo sapiens

Curated causal relations that act on it:
1. (R)-adrenaline (small molecule) up-regulates the activity of [this protein] by chemical activation.
  Evidence (PMID 7651358; Cricetulus griseus): Membrane preparations from CHO cells stably transfected with the cloned human a1-AR genes showed saturable binding of ['251]HEAT; Bm,,ı values were 1.3 ± 0.2, 5.5 ± 0.1, and 1.1 ± 0.1 pmol/mg of protein, with Kd values of 110 ± 21, 60 ± 1, and 300 ± 26 ıM (three experiments each), for the ala-, alb-, and ald-ARS, respectively. The potencies of a1-AR agonists and antagonists at the cloned human a1-ARs are shown in Table 1.
2. (R)-noradrenaline (small molecule) up-regulates the activity of [this protein] by chemical activation.
  Evidence (PMID 7651358; in vitro): Membrane preparations from CHO cells stably transfected with the cloned human a1-AR genes showed saturable binding of ['251]HEAT; Bm,,ı values were 1.3 ± 0.2, 5.5 ± 0.1, and 1.1 ± 0.1 pmol/mg of protein, with Kd values of 110 ± 21, 60 ± 1, and 300 ± 26 ıM (three experiments each), for the ala-, alb-, and ald-ARS, respectively. The potencies of a1-AR agonists and antagonists at the cloned human a1-ARs are shown in Table 1.
  Evidence (PMID 31160049; Homo sapiens, HEK-293A cell; Ligand-GPCR dataset): Here we systematically quantified ligand-induced interactions between 148 GPCRs and all 11 unique G alpha subunit C-termini. For each receptor, we probed chimeric G alpha subunit activation via a transforming growth factor-alpha (TGF alpha) shedding response in HEK293 cells lacking endogenous Gq/11- and G12/13- signaling.   We defined positive coupling if any member of the subfamily scored LogRAi ≥ -1 and negative coupling if all of the members scored LogRAi < -1 (Figure 3A-B). ROC analysis gives AUC = 0.78 (Figure S4A) when considering high-confidence known coupling data and suggested a threshold of LogRAi ≥ -1.0 for defining true couplings.   The score associated to this interaction has a LogRAi ≥ -1.0.
3. (S)-adrenaline (small molecule) up-regulates the activity of [this protein] by chemical activation.
  Evidence (PMID 7651358; Cricetulus griseus, CHO cell): Membrane preparations from CHO cells stably transfected with the cloned human a1-AR genes showed saturable binding of ['251]HEAT; Bm,,ı values were 1.3 ± 0.2, 5.5 ± 0.1, and 1.1 ± 0.1 pmol/mg of protein, with Kd values of 110 ± 21, 60 ± 1, and 300 ± 26 ıM (three experiments each), for the ala-, alb-, and ald-ARS, respectively. The potencies of a1-AR agonists and antagonists at the cloned human a1-ARs are shown in Table 1.
4. methoxamine (chemical) up-regulates the activity of [this protein] by chemical activation.
  Evidence (PMID 7651358; Cricetulus griseus, CHO cell): Membrane preparations from CHO cells stably transfected with the cloned human a1-AR genes showed saturable binding of ['251]HEAT; Bm,,ı values were 1.3 ± 0.2, 5.5 ± 0.1, and 1.1 ± 0.1 pmol/mg of protein, with Kd values of 110 ± 21, 60 ± 1, and 300 ± 26 ıM (three experiments each), for the ala-, alb-, and ald-ARS, respectively. The potencies of a1-AR agonists and antagonists at the cloned human a1-ARs are shown in Table 1.
5. oxymetazoline (chemical) up-regulates the activity of [this protein] by chemical activation.
  Evidence (PMID 7651358; Cricetulus griseus, CHO cell): Membrane preparations from CHO cells stably transfected with the cloned human a1-AR genes showed saturable binding of ['251]HEAT; Bm,,ı values were 1.3 ± 0.2, 5.5 ± 0.1, and 1.1 ± 0.1 pmol/mg of protein, with Kd values of 110 ± 21, 60 ± 1, and 300 ± 26 ıM (three experiments each), for the ala-, alb-, and ald-ARS, respectively. The potencies of a1-AR agonists and antagonists at the cloned human a1-ARs are shown in Table 1.
6. (4S)-2,6-dimethyl-4-(3-nitrophenyl)-1,4-dihydropyridine-3,5-dicarboxylic acid O5-[3-(4,4-diphenyl-1-piperidinyl)propyl] ester O3-methyl ester (chemical) down-regulates the activity of [this protein] by chemical inhibition.
  Evidence (PMID 7651358; Cricetulus griseus, CHO cell): Membrane preparations from CHO cells stably transfected with the cloned human a1-AR genes showed saturable binding of ['251]HEAT; Bm,,ı values were 1.3 ± 0.2, 5.5 ± 0.1, and 1.1 ± 0.1 pmol/mg of protein, with Kd values of 110 ± 21, 60 ± 1, and 300 ± 26 ıM (three experiments each), for the ala-, alb-, and ald-ARS, respectively. The potencies of a1-AR agonists and antagonists at the cloned human a1-ARs are shown in Table 1.
7. N-(2,3-dihydro-1,4-benzodioxin-2-ylmethyl)-2-(2,6-dimethoxyphenoxy)ethanamine (chemical) down-regulates the activity of [this protein] by chemical inhibition.
  Evidence (PMID 7651358; Cricetulus griseus, CHO cell): Membrane preparations from CHO cells stably transfected with the cloned human a1-AR genes showed saturable binding of ['251]HEAT; Bm,,ı values were 1.3 ± 0.2, 5.5 ± 0.1, and 1.1 ± 0.1 pmol/mg of protein, with Kd values of 110 ± 21, 60 ± 1, and 300 ± 26 ıM (three experiments each), for the ala-, alb-, and ald-ARS, respectively. The potencies of a1-AR agonists and antagonists at the cloned human a1-ARs are shown in Table 1.
8. phentolamine (chemical) down-regulates the activity of [this protein] by chemical inhibition.
  Evidence (PMID 7651358; Cricetulus griseus, CHO cell): Membrane preparations from CHO cells stably transfected with the cloned human a1-AR genes showed saturable binding of ['251]HEAT; Bm,,ı values were 1.3 ± 0.2, 5.5 ± 0.1, and 1.1 ± 0.1 pmol/mg of protein, with Kd values of 110 ± 21, 60 ± 1, and 300 ± 26 ıM (three experiments each), for the ala-, alb-, and ald-ARS, respectively. The potencies of a1-AR agonists and antagonists at the cloned human a1-ARs are shown in Table 1.
9. prazosin (chemical) down-regulates the activity of [this protein] by chemical inhibition.
  Evidence (PMID 7651358; Cricetulus griseus, CHO cell): Membrane preparations from CHO cells stably transfected with the cloned human a1-AR genes showed saturable binding of ['251]HEAT; Bm,,ı values were 1.3 ± 0.2, 5.5 ± 0.1, and 1.1 ± 0.1 pmol/mg of protein, with Kd values of 110 ± 21, 60 ± 1, and 300 ± 26 ıM (three experiments each), for the ala-, alb-, and ald-ARS, respectively. The potencies of a1-AR agonists and antagonists at the cloned human a1-ARs are shown in Table 1.
10. silodosin (chemical) down-regulates the activity of [this protein] by chemical inhibition.
  Evidence (PMID 7651358; Cricetulus griseus): Membrane preparations from CHO cells stably transfected with the cloned human a1-AR genes showed saturable binding of ['251]HEAT; Bm,,ı values were 1.3 ± 0.2, 5.5 ± 0.1, and 1.1 ± 0.1 pmol/mg of protein, with Kd values of 110 ± 21, 60 ± 1, and 300 ± 26 ıM (three experiments each), for the ala-, alb-, and ald-ARS, respectively. The potencies of a1-AR agonists and antagonists at the cloned human a1-ARs are shown in Table 1.
11. tamsulosin (chemical) down-regulates the activity of [this protein] by chemical inhibition.
  Evidence (PMID 7651358; Cricetulus griseus, CHO cell): Membrane preparations from CHO cells stably transfected with the cloned human a1-AR genes showed saturable binding of ['251]HEAT; Bm,,ı values were 1.3 ± 0.2, 5.5 ± 0.1, and 1.1 ± 0.1 pmol/mg of protein, with Kd values of 110 ± 21, 60 ± 1, and 300 ± 26 ıM (three experiments each), for the ala-, alb-, and ald-ARS, respectively. The potencies of a1-AR agonists and antagonists at the cloned human a1-ARs are shown in Table 1.
12. terazosin (chemical) down-regulates the activity of [this protein] by chemical inhibition.
  Evidence (PMID 9379432; Homo sapiens, smooth muscle): Pharmacological management of benign prostatic hyperplasia (BPH) has most successfully been achieved by administration of α1 antagonists, which function via relaxation of prostatic smooth muscle. Terazosin2 (2), doxazosin3 (3), and alfuzosin4 (4), agents currently approved for this indication
13. PRKCA (Protein kinase C alpha type) down-regulates the activity of [this protein] by phosphorylation at Ser410 (RKDSLDDsGSCLSGS), Ser396 (RPWTRGGsLERSQSR), Ser406 (RSQSRKDsLDDSGSC), Ser412 (DSLDDSGsCLSGSQR), Ser402 (GSLERSQsRKDSLDD).
  Evidence (PMID 9353340; Chlorocebus aethiops, COS-7 cell): Phorbol ester-induced phosphorylation of the Ser394 and Ser400 as well as GRK2-mediated phosphorylation of the Ser404, Ser408, and Ser410, resulted in the desensitization of alpha1BAR-mediated inositol phosphate response.

Regulated entity: ADRA1B
Identifier: P35368
Protein name: Alpha-1B adrenergic receptor